# SMOC2
Organism: Homo sapiens
Identifier: Q9H3U7
Protein name: SPARC-related modular calcium-binding protein 2

Regulation collected from pathway and interaction resources:
- SMOC1 (SPARC-related modular calcium-binding protein 1) acts on SMOC2 [ICELLNET; PMID 36178190]
- GLI1 (Transcription activator GLI1) induces transcription of SMOC2 [TFactS; PMID 19095649]
- hsa-miR-17-5p targets the mRNA of SMOC2 [miRTarBase; PMID 33835671]

Intercellular roles and location: ecm, extracellular, ligand regulator, receptor, secreted